A drug

Properties:
* Formula: C21H22N2O5S
* Exact mass: 414.1249
* Mol weight: 414.48

Efficacy:
* Antibacterial, Cell wall biosynthesis inhibitor

Targets:
* penicillin binding protein

Pathways of the targets:
* Peptidoglycan biosynthesis (ko00550)

Interactions:
* CYP induction: CYP1A2, CYP3A
* Drug interaction

Class:
* Antibacterial
* DG01710  beta-Lactam antibiotic
* DG01713  Penicillin skeleton group
* DG01480  Penicillin
* DG01779  beta-Lactamase resistant penicillin

This drug is Nafcillin (INN).
KEGG drug D08242

Classification:
* Anatomical Therapeutic Chemical (ATC) classification > J ANTIINFECTIVES FOR SYSTEMIC USE > J01 ANTIBACTERIALS FOR SYSTEMIC USE > J01C BETA-LACTAM ANTIBACTERIALS, PENICILLINS > J01CF Beta-lactamase resistant penicillins > J01CF06 Nafcillin
* Drug groups > Antibacterial > DG01710  beta-Lactam antibiotic > DG01713  Penicillin skeleton group > DG01480  Penicillin > DG00544  Nafcillin
* Drug groups > Antibacterial > DG01779  beta-Lactamase resistant penicillin > DG00544  Nafcillin
* Antimicrobials > Antibacterials > Cell wall biosynthesis inhibitor, beta-lactam > beta-Lactamase resistant penicillin

Comment:
* Same as: C07250
* ATC code: J01CF06
* Chemical structure group: DG00544
* Product (DG00544): D00928<US>

Cross-references:
* CAS: 147-52-4
* PubChem: 96024930
* ChEBI: 7447
* PDB-CCD: NFN[PDBj]
* LigandBox: D08242
* NIKKAJI: J10.134F
